PAK2 (Homo sapiens): relations recorded in HumanCyc
These relations were computed from reaction records, so a cited paper may support only one of the underlying steps.

PAK2 catalyses a step that follows the step catalysed by OGA [PMID 11788610].